Organism: Heliobacterium modesticaldum (strain ATCC 51547 / Ice1)

Sub-pathway: AMP from ADP
Step 1 of 1: Adenylate kinase, gene adk (Helmi_13510), UniProt B0TC77, EC 2.7.4.3
  AMP + ATP = 2 ADP [RHEA:12973]
  Location: Cytoplasm
  Function: Catalyzes the reversible transfer of the terminal phosphate group between ATP and AMP. Plays an important role in cellular energy homeostasis and in adenine nucleotide metabolism.
  Evidence for the pathway: by sequence model

Pathway: AMP biosynthesis via salvage pathway (purine metabolism) in Heliobacterium modesticaldum (strain ATCC 51547 / Ice1).
